Reaction: D-alanine [side 1] + L-glutamine [side 2] = D-alanine [side 2] + L-glutamine [side 1]
Mass and charge balanced. Transport between compartments.
Compounds:
- D-alanine (MNXM1105731; chebi:57416), C3H7NO2, charge 0, SMILES C[C@@H]([NH3+])C(=O)[O-]
- L-glutamine (MNXM37; chebi:58359), C5H10N2O3, charge 0, SMILES NC(=O)CC[C@H]([NH3+])C(=O)[O-]

The same reaction in each source database:
- BiGG: D-Alanine [cytosol] + L-Glutamine [extracellular] = L-Glutamine [cytosol] + D-Alanine [extracellular]
- VMH: D-alanine [extracellular] + L-glutamine [cytosol] => D-alanine [cytosol] + L-glutamine [extracellular]

Names: L-alanine/glutamine reversible exchange

Source identifiers: BiGG ALADGLNexR, VMH ALADGLNexR
MetaNetX MNXR95685
